Pathway figure: Convergence of signaling molecules in the vicinity of membranes and synergistic enhancement of the signaling and phenotypes in ganglioside GD3+ N1 cells
Paper: Ganglioside GD3 induces convergence and synergism of adhesion and hepatocyte growth factor/Met signals in melanomas. Keiko Furukawa, et al. Cancer Sci. 2014 Jan;105(1):52-63. PMC4317880, F9

Caption: Convergence of signaling molecules in the vicinity of membranes and synergistic enhancement of the signaling and phenotypes in ganglioside GD3+ N1 cells. (A) Phosphatidylinositol-3-OH kinase (PI3K)–Akt exists downstream of the collagen type I (CL-I)/integrin-mediated signaling and hepatocyte growth factor (HGF)/Met-mediated signaling pathway. After adhesion of cells to CL-I, focal adhesion kinase (FAK) is phosphorylated (P), leading to activation of PI3K and subsequent Akt phosphorylation. After binding of hepatocyte growth factor (HGF), Met is phosphorylated and growth factor receptor bound protein-1 (Grb-1) can bind to phosphorylated Met, then PI3K is activated resulting in Akt phosphorylation. (B) Ras-Erks exist downstream of the CL-I/integrin-mediated signaling pathway. After adhesion of cells to CL-I, FAK is phosphorylated and an Src family kinase, Yes, binds phosphorylated FAK, then sequential activation of the signaling pathway takes place. After binding of HGF, Met is phosphorylated and Grb2–Sos can bind to phosphorylated Met, resulting in the activation of Ras, then of Erks. CL type I, collagen type I; PI(3,4)P2, phosphatidylinositol 3,4-bisphosphate; PI(4)P, phosphatidylinositol 4-monophosphate.
